Phosphorylase (gene PYGM, UniProt B0JYK6, BMDBP00161)

Organism: Bos taurus
Type: enzyme
General function: Carbohydrate transport and metabolism
Specific function: Phosphorylase is an important allosteric enzyme in carbohydrate metabolism. Enzymes from different sources differ in their regulatory mechanisms and in their natural substrates. However, all known phosphorylases share catalytic and structural properties.

Associated metabolites:
Phosphate; Pyridoxal 5'-phosphate; Glucose 1-phosphate